EC 2.4.1.104: o-dihydroxycoumarin 7-O-glucosyltransferase

Class: Transferases (EC 2.-.-.-) > Glycosyltransferases (EC 2.4.-.-) > Hexosyltransferases (EC 2.4.1.-)
Reaction catalysed:
- 7,8-dihydroxycoumarin + UDP-alpha-D-glucose = daphnin + UDP + H(+)
Rhea reactions: 7,8-dihydroxycoumarin + UDP-alpha-D-glucose = daphnin + UDP + H(+) (RHEA:14325)
Comments:
- Converts the aglycone daphetin into daphnin and, more slowly, esculetin into cichoriin, umbelliferone into skimmin, hydrangetin into hydrangin and scopoletin into scopolin.
